Organism: Desulfovibrio vulgaris Hildenborough
Source: RegPrecise 3
Regulator type: Transcription factor
Size: 4 genes in 1 operons
Method: comparative genomics reconstruction; positions are relative to the first gene's start codon

Regulated operons:
Operon DVU1967-DVU1968-DVU1969-DVU1970
  Sites: ATTCAGACCAACTCAATCTGATA at -104 (score 5.8); ATACAGATTAATTAAGATTGAAA at -84 (score 4.8)
  DVU1967: Transcriptional regulator, Rrf2 family
  DVU1968: FAD-dependent pyridine nucleotide-disulphide oxidoreductase
  DVU1969: hypothetical protein
  DVU1970: response regulator receiver protein

Regulon: DVU1964/DVU1967 regulon
Regulator family: Rrf2
Regulator locus tag: DVU1967, DVU1964
Regulog: DVU1964/DVU1967 - Desulfovibrionales
